Ubiquinone biosynthesis in Methylococcus capsulatus (strain ATCC 33009 / NCIMB 11132 / Bath)

Class: Cofactor biosynthesis

Member: 4-hydroxybenzoate octaprenyltransferase, gene ubiA (MCA1336), UniProt Q608Z9, EC 2.5.1.39
  all-trans-octaprenyl diphosphate + 4-hydroxybenzoate = 4-hydroxy-3-(all-trans-octaprenyl)benzoate + diphosphate [RHEA:27782]
  Cofactors: Mg(2+)
  Location: Cell inner membrane; Multi-pass membrane protein
  Evidence for the pathway: by sequence model
Member: Probable chorismate pyruvate-lyase, gene ubiC (MCA1335), UniProt Q609A0, EC 4.1.3.40
  chorismate = 4-hydroxybenzoate + pyruvate [RHEA:16505]
  Location: Cytoplasm
  Function: Removes the pyruvyl group from chorismate, with concomitant aromatization of the ring, to provide 4-hydroxybenzoate (4HB) for the ubiquinone pathway.
  Evidence for the pathway: by sequence model
Member: 3-octaprenyl-4-hydroxybenzoate carboxy-lyase, gene ubiD (MCA3063), UniProt Q602K0, EC 4.1.1.98
  a 4-hydroxy-3-(all-trans-polyprenyl)benzoate + H(+) = a 2-(all-trans-polyprenyl)phenol + CO2 [RHEA:41680]
  Cofactors: prenylated FMN, Mn(2+)
  Location: Cell membrane; Peripheral membrane protein
  Function: Catalyzes the decarboxylation of 3-octaprenyl-4-hydroxy benzoate to 2-octaprenylphenol, an intermediate step in ubiquinone biosynthesis.
  Evidence for the pathway: by sequence model
Member: Ubiquinone/menaquinone biosynthesis C-methyltransferase UbiE, gene ubiE (MCA2017), UniProt Q606J9, EC 2.1.1.163, 2.1.1.201
  a 2-demethylmenaquinol + S-adenosyl-L-methionine = a menaquinol + S-adenosyl-L-homocysteine + H(+) [RHEA:42640]
  a 2-methoxy-6-(all-trans-polyprenyl)benzene-1,4-diol + S-adenosyl-L-methionine = a 5-methoxy-2-methyl-3-(all-trans-polyprenyl)benzene-1,4-diol + S-adenosyl-L-homocysteine + H(+) [RHEA:28286]
  Function: Methyltransferase required for the conversion of demethylmenaquinol (DMKH2) to menaquinol (MKH2) and the conversion of 2-polyprenyl-6-methoxy-1,4-benzoquinol (DDMQH2) to 2-polyprenyl-3-methyl-6-methoxy-1,4-benzoquinol (DMQH2).
  Evidence for the pathway: by sequence model
Member: Ubiquinone biosynthesis O-methyltransferase, gene ubiG (MCA1272), UniProt Q609G2, EC 2.1.1.222, 2.1.1.64
  a 3-demethylubiquinol + S-adenosyl-L-methionine = a ubiquinol + S-adenosyl-L-homocysteine + H(+) [RHEA:44380]
  a 3-(all-trans-polyprenyl)benzene-1,2-diol + S-adenosyl-L-methionine = a 2-methoxy-6-(all-trans-polyprenyl)phenol + S-adenosyl-L-homocysteine + H(+) [RHEA:31411]
  Function: O-methyltransferase that catalyzes the 2 O-methylation steps in the ubiquinone biosynthetic pathway.
  Evidence for the pathway: by sequence model
